SRPRA: pathway-derived functional interactions
Reactome functional interaction network. Organism: Homo sapiens.

- SRPRA is functionally linked, without direction, to [same complex, shared input] FAU, RPL10, RPL10A, RPL11, RPL12, RPL13, RPL13A, RPL14, RPL15, RPL17, RPL18, RPL18A, RPL19, RPL21, RPL22, RPL23, RPL23A, RPL24, RPL26, RPL27, RPL27A, RPL28, RPL29, RPL3, RPL30, RPL31, RPL32, RPL34, RPL35, RPL35A, RPL36, RPL36A, RPL37, RPL37A, RPL38, RPL39, RPL4, RPL41, RPL5, RPL6, RPL7, RPL7A, RPL8, RPL9, RPLP0, RPLP1, RPLP2, RPS10, RPS11, RPS12, RPS13, RPS14, RPS15, RPS15A, RPS16, RPS17, RPS18, RPS19, RPS2, RPS20, RPS21, RPS23, RPS24, RPS25, RPS26, RPS27, RPS27A, RPS28, RPS29, RPS3, RPS3A, RPS4X, RPS4Y1, RPS5, RPS6, RPS7, RPS8, RPS9, RPSA, SRP14, SRP19, SRP54, SRP68, SRP72, SRP9, UBA52.
- SRPRA is functionally linked, without direction, to [same complex] SRPRB.
- SRPRA is functionally linked, without direction, to [shared input] DDOST, RPN1, RPN2, SEC61B, SEC61G, SSR1, SSR2, SSR3, SSR4, TRAM1.